A compound

[Properties]
  Formula: C17H21N
  Exact mass: 239.1674
  Mol weight: 239.35

This compound is Benzphetamine.
KEGG compound C07538
Also called: Benzfetamine

[Comment]
  Same as: D07514

[Cross-references]
  CAS: 156-08-1
  PubChem: 9741
  ChEBI: 3044
  NIKKAJI: J215.740C
